Reaction: UTP + N-Acetyl-D-galactosamine 1-phosphate <-> Diphosphate + UDP-N-acetyl-D-galactosamine (SABIO-RK)

Arabidopsis thaliana: UDP-N-acetylglucosamine diphosphorylase (EC 2.7.7.23).
  Diphosphate + UDP-N-acetyl-D-galactosamine => UTP + N-Acetyl-D-galactosamine 1-phosphate; rate law Michaelis-Menten; recombinant; pH 7.6, 37 °C; concentration(unknown compound) 1.2e-08 M, concentration(Mg2+) 0.005 M, concentration(Diphosphate) 0.001 M, concentration(N-Acetyl-D-galactosamine 1-phosphate) 0.0002 to 0.01 M, kcat/Km(N-Acetyl-D-galactosamine 1-phosphate) 1.8e+04 M^-1 s^-1, Km(N-Acetyl-D-galactosamine 1-phosphate) 0.000808 M, Vmax 1.8e-07 M s^-1
  UDP-N-acetyl-D-galactosamine + Diphosphate => UTP + N-Acetyl-D-galactosamine 1-phosphate; rate law Michaelis-Menten; recombinant; pH 7.6, 37 °C; concentration(N-Acetyl-D-galactosamine 1-phosphate) 0.0002 to 0.01 M, kcat/Km(N-Acetyl-D-galactosamine 1-phosphate) 1.5e+04 M^-1 s^-1, concentration(unknown compound) 3.6e-08 M, concentration(Diphosphate) 0.001 M, Km(N-Acetyl-D-galactosamine 1-phosphate) 0.002768 M, concentration(Mg2+) 0.005 M, Vmax 7.5e-07 M s^-1
Escherichia coli: UDP-N-acetylglucosamine diphosphorylase (EC 2.7.7.23), glmU (P0ACC7). Source: Acetyltransfer precedes uridylyltransfer in the formation of UDP-N-acetylglucosamine in separable active sites of the bifunctional GlmU protein of Escherichia coli (PMID 8555230).
  UTP + N-Acetyl-D-galactosamine 1-phosphate => UDP-N-acetyl-D-galactosamine + Diphosphate; recombinant; pH 7.6; concentration(UTP) 0.001 M, kcat/Km(N-Acetyl-D-galactosamine 1-phosphate) 30 M^-1 s^-1, kcat 0.1 s^-1, Km(N-Acetyl-D-galactosamine 1-phosphate) 0.0037 M
Homo sapiens: UDP-N-acetylgalactosamine diphosphorylase (EC 2.7.7.83).
  N-Acetyl-D-galactosamine 1-phosphate + UTP => UDP-N-acetyl-D-galactosamine + Diphosphate; recombinant; pH 7.5, 37 °C; Km(N-Acetyl-D-galactosamine 1-phosphate) 0.0013 M, Vmax/Km(N-Acetyl-D-galactosamine 1-phosphate) 1.817e-07 l s^-1, concentration(UTP) 0.002 M, concentration(N-Acetyl-D-galactosamine 1-phosphate) 0 to 0.005 M
Homo sapiens: UDP-N-acetylgalactosamine diphosphorylase (EC 2.7.7.83), UAP1 (Q16222). Source: A 17-amino acid insert changes UDP-N-acetylhexosamine pyrophosphorylase specificity from UDP-GalNAc to UDP-GlcNAc (PMID 9765219).
  UTP + N-Acetyl-D-galactosamine 1-phosphate => Diphosphate + UDP-N-acetyl-D-galactosamine; recombinant; pH 7.5, 37 °C; concentration(N-Acetyl-D-galactosamine 1-phosphate) 0 to 0.005 M, Vmax/Km(N-Acetyl-D-galactosamine 1-phosphate) 2.752e-06 l s^-1, Km(N-Acetyl-D-galactosamine 1-phosphate) 0.00038 M, concentration(UTP) 0.002 M